KIF1C (kinesin family member 1C)
Signalling relations curated in SPIKE. Organism: Homo sapiens.

Interacts with: YWHAB (IP) [PMID 16189514]; YWHAE (IP) [PMID 16189514]; YWHAG (IP) [PMID 16189514]